NDUFS1
Organism: Homo sapiens
Identifier: P28331
Protein name: NADH-ubiquinone oxidoreductase 75 kDa subunit, mitochondrial

Regulation collected from pathway and interaction resources:
1. NDUFS3 (NADH dehydrogenase [ubiquinone] iron-sulfur protein 3, mitochondrial) acts on NDUFS1 [ACSN, HINT; PMID 15186778, 24344204, 27499296, 28844695, 33961781]
2. NDUFA9 (NADH dehydrogenase [ubiquinone] 1 alpha subcomplex subunit 9, mitochondrial) acts on NDUFS1 [ACSN, HINT; PMID 15186778, 24344204, 28844695, 33961781]
3. NDUFS6 (NADH dehydrogenase [ubiquinone] iron-sulfur protein 6, mitochondrial) acts on NDUFS1 [ACSN, HINT; PMID 15186778, 24344204, 28844695, 33961781]
4. NDUFV2 (NADH dehydrogenase [ubiquinone] flavoprotein 2, mitochondrial) acts on NDUFS1 [ACSN, HINT; PMID 15186778, 24344204, 28844695, 33961781]
5. NDUFA12 (NADH dehydrogenase [ubiquinone] 1 alpha subcomplex subunit 12) acts on NDUFS1 [ACSN, HINT; PMID 15186778, 24344204, 28844695]
6. NDUFA6 (NADH dehydrogenase [ubiquinone] 1 alpha subcomplex subunit 6) acts on NDUFS1 [ACSN, HINT; PMID 15186778, 12611891, 28844695]
7. NDUFA7 (NADH dehydrogenase [ubiquinone] 1 alpha subcomplex subunit 7) acts on NDUFS1 [ACSN, HINT; PMID 15186778, 28844695, 33961781]
8. NDUFS4 (NADH dehydrogenase [ubiquinone] iron-sulfur protein 4, mitochondrial) acts on NDUFS1 [ACSN, HINT; PMID 15186778, 24344204, 28844695]
9. NDUFS5 (NADH dehydrogenase [ubiquinone] iron-sulfur protein 5) acts on NDUFS1 [ACSN, HINT; PMID 15186778, 24344204, 33961781]
10. NDUFS7 (NADH dehydrogenase [ubiquinone] iron-sulfur protein 7, mitochondrial) acts on NDUFS1 [ACSN, HINT; PMID 15186778, 24344204, 33961781]
11. NDUFV1 (NADH dehydrogenase [ubiquinone] flavoprotein 1, mitochondrial) acts on NDUFS1 [ACSN, HINT; PMID 15186778, 24344204, 28844695]
12. NDUFV3 (NADH dehydrogenase [ubiquinone] flavoprotein 3, mitochondrial) acts on NDUFS1 [ACSN, HINT; PMID 15186778, 28844695, 33961781]
13. CASP3 (Caspase-3) inhibits NDUFS1 [ACSN, Cui2007, SPIKE, Wang; PMID 15186778, 16189514]
14. NDUFA2 (NADH dehydrogenase [ubiquinone] 1 alpha subcomplex subunit 2) acts on NDUFS1 [ACSN, HINT; PMID 15186778, 28844695]
15. NDUFS2 (NADH dehydrogenase [ubiquinone] iron-sulfur protein 2, mitochondrial) acts on NDUFS1 [ACSN, HINT; PMID 15186778, 28844695]
16. NDUFS8 (NADH dehydrogenase [ubiquinone] iron-sulfur protein 8, mitochondrial) acts on NDUFS1 [ACSN, HINT; PMID 15186778, 28844695]
17. Transcription factors without a cited paper, each regulates transcription of NDUFS1: MYC [JASPAR, RegNetwork, TRED, DoRothEA confidence C]
18. hsa-miR-3130-5p targets the mRNA of NDUFS1 [miRTarBase; PMID 33978320]
19. Binding partners, no direction known: MDH2 [HPRD, SPIKE; PMID 6439716, 16189514]

Intercellular roles and location: intracellular